Reaction: all-trans-phytofluene + Acceptor + 2 H2O = all-trans-phytoene + a reduced two electron carrier + O2
Not balanced or not checked.
Compounds:
- all-trans-phytofluene (MNXM1364456; chebi:28129), C40H62, charge 0, SMILES CC(C)=CCC/C(C)=C/CC/C(C)=C/C=C/C(C)=C/C=C/C=C(\C)CC/C=C(\C)CC/C=C(\C)CCC=C(C)C
- Acceptor (MNXM8975; keggC:C00028)
- H2O (WATER; mnx:WATER), H2O, charge 0, SMILES [H]O[H]
- all-trans-phytoene (MNXM1370263; chebi:8191), C40H64, charge 0, SMILES CC(C)=CCC/C(C)=C/CC/C(C)=C/CC/C(C)=C/C=C/C=C(\C)CC/C=C(\C)CC/C=C(\C)CCC=C(C)C
- a reduced two electron carrier (MNXM36; metacycM:Donor-H2), H4*, charge 0, SMILES [H][*]([H])([H])[H]
- O2 (MNXM735438; chebi:15379), O2, charge 0, SMILES O=O

The same reaction in each source database:
- ModelSEED: O2 + Phytoene + Donor-H2 = 2 H2O + Phytofluene + Acceptor

Names: RXN-8023.d
EC numbers: 1.14.99.-
Source identifiers: ModelSEED rxn28384
MetaNetX MNXR178269
